RHEA:47280: 17beta-estradiol + reduced [NADPH--hemoprotein reductase] + O2 = 4-hydroxy-17beta-estradiol + oxidized [NADPH--hemoprotein reductase] + H2O + H(+)

Left side:
- 17beta-estradiol [17β-estradiol]: CHEBI:16469; formula C18H24O2, charge 0; SMILES C[C@]12CC[C@@H]3c4ccc(O)cc4CC[C@H]3[C@@H]1CC[C@@H]2O
- reduced [NADPH--hemoprotein reductase]: GENERIC:11964; reactive part FMNH2 (CHEBI:57618)
- O2 [dioxygen]: CHEBI:15379; formula O2, charge 0; SMILES O=O
Right side:
- 4-hydroxy-17beta-estradiol [4-hydroxy-17β-estradiol]: CHEBI:62845; formula C18H24O3, charge 0; SMILES C[C@]12CC[C@@H]3c4ccc(O)c(O)c4CC[C@H]3[C@@H]1CC[C@@H]2O
- oxidized [NADPH--hemoprotein reductase]: GENERIC:11965; reactive part FMN (CHEBI:58210)
- H2O [water]: CHEBI:15377; formula H2O, charge 0; SMILES O
- H(+) [hydron]: CHEBI:15378; formula H, charge 1; SMILES [H+]
Reaction SMILES (left to right): [H][C@@]12CCC3=CC(O)=CC=C3[C@@]1([H])CC[C@]1(C)[C@@H](O)CC[C@@]21[H].CC1=C(C)C=C2C(=C1)NC1=C(NC(=O)NC1=O)N2C[C@H](O)[C@H](O)[C@H](O)COP(=O)([O-])[O-].O=O>>[H][C@@]12CCC3=C(\C=C\C(O)=C/3O)[C@@]1([H])CC[C@]1(C)[C@@H](O)CC[C@@]21[H].CC1=C(C)C=C2C(=C1)/N=C1/C(=O)[N-]C(=O)N=C1N2C[C@H](O)[C@H](O)[C@H](O)COP(=O)([O-])[O-].[H]O[H].[H+]
Status: approved, chemically balanced.

Enzymes curated in Swiss-Prot (30 proteins, 15 organisms):
- Homo sapiens (Human): CYP1A1, Cytochrome P450 1A1 (P04798; physiological direction left-to-right; experimental; PMID:12865317); CYP1A2, Cytochrome P450 1A2 (P05177; physiological direction left-to-right; experimental; PMID:11555828, PMID:12865317); CYP3A4, Cytochrome P450 3A4 (P08684; physiological direction left-to-right; experimental; PMID:12865317); CYP3A5, Cytochrome P450 3A5 (P20815; physiological direction left-to-right; experimental; PMID:12865317); CYP1B1, Cytochrome P450 1B1 (Q16678; physiological direction left-to-right; experimental; PMID:10426814, PMID:11555828, PMID:12865317, PMID:22888116, PMID:23821647)
- Mus musculus (Mouse): Cyp1a1, Cytochrome P450 1A1 (P00184; physiological direction left-to-right; by similarity); Cyp1a2, Cytochrome P450 1A2 (P00186; physiological direction left-to-right; by similarity); Cyp1b1, Cytochrome P450 1B1 (Q64429; physiological direction left-to-right; experimental; PMID:23821647)
- Rattus norvegicus (Rat): Cyp1a1, Cytochrome P450 1A1 (P00185; physiological direction left-to-right; by similarity); Cyp1a2, Cytochrome P450 1A2 (P04799; physiological direction left-to-right; by similarity); Cyp1b1, Cytochrome P450 1B1 (Q64678; physiological direction left-to-right; experimental; PMID:23821647)
- Balaenoptera acutorostrata (Common minke whale) (Balaena rostrata): CYP1A2, Cytochrome P450 1A2 (Q3LFT9; physiological direction left-to-right; by similarity); CYP1A1, Cytochrome P450 1A1 (Q3LFU0; physiological direction left-to-right; by similarity)
- Callithrix jacchus (White-tufted-ear marmoset) (Simia Jacchus): CYP1A2, Cytochrome P450 1A2 (O77810; physiological direction left-to-right; by similarity)
- Canis lupus familiaris (Dog) (Canis familiaris): CYP1A1, Cytochrome P450 1A1 (P56590; physiological direction left-to-right; by similarity); CYP1A2, Cytochrome P450 1A2 (P56592; physiological direction left-to-right; by similarity)
- Cavia porcellus (Guinea pig): CYP1A1, Cytochrome P450 1A1 (Q06367; physiological direction left-to-right; by similarity); CYP1A2, Cytochrome P450 1A2 (Q64391; physiological direction left-to-right; by similarity)
- Felis catus (Cat) (Felis silvestris catus): CYP1A2, Cytochrome P450 1A2 (Q5KQT6; physiological direction left-to-right; by similarity); CYP1A1, Cytochrome P450 1A1 (Q5KQT7; physiological direction left-to-right; by similarity)
- Macaca fascicularis (Crab-eating macaque) (Cynomolgus monkey): CYP1A2, Cytochrome P450 1A2 (O77809; physiological direction left-to-right; by similarity); CYP1A1, Cytochrome P450 1A1 (P33616; physiological direction left-to-right; by similarity)
- Macaca fuscata fuscata (Japanese macaque): CYP1A2, Cytochrome P450 1A2 (Q4H4C3; physiological direction left-to-right; by similarity)
- Macaca mulatta (Rhesus macaque): CYP1A1, Cytochrome P450 1A1 (Q6GUR1; physiological direction left-to-right; by similarity)
- Mesocricetus auratus (Golden hamster): CYP1A2, Cytochrome P450 1A2 (P24453; physiological direction left-to-right; by similarity); CYP1A1, Cytochrome P450 1A1 (Q00557; physiological direction left-to-right; by similarity)
- Oryctolagus cuniculus (Rabbit): CYP1A2, Cytochrome P450 1A2 (P00187; physiological direction left-to-right; by similarity); CYP1A1, Cytochrome P450 1A1 (P05176; physiological direction left-to-right; by similarity)
- Ovis aries (Sheep): CYP1A1, Cytochrome P450 1A1 (P56591; physiological direction left-to-right; by similarity)
- Pongo abelii (Sumatran orangutan) (Pongo pygmaeus abelii): CYP1A2, Cytochrome P450 1A2 (Q5RBQ1; physiological direction left-to-right; by similarity)

Literature: PMID:12865317, PMID:8790407, PMID:11555828
